MC3R: pathway-derived functional interactions
Reactome functional interaction network. Organism: Homo sapiens.

- MC3R acts on [activation] CREB1.
- MC3R is acted on by [catalysis, same complex, shared input] GNAS, GNB1, GNG2.
- MC3R is acted on by [catalysis, shared input] ADORA2B.
- MC3R is functionally linked, without direction, to [same complex, shared input] POMC.